Pathway figure: Gene Regulatory Network Inference of Immunoresponsive Gene 1 (IRG1) Identifies Interferon Regulatory Factor 1 (IRF1) as Its Transcriptional Regulator in Mammalian Macrophages
Paper: Gene Regulatory Network Inference of Immunoresponsive Gene 1 (IRG1) Identifies Interferon Regulatory Factor 1 (IRF1) as Its Transcriptional Regulator in Mammalian Macrophages. Aravind Tallam, et al. PLoS One. 2016;11(2):e0149050. PMC4752512, F1

Caption: The scheme shows the workflow of the different steps followed to identify potential transcriptional regulators for a given gene under LPS exposure. The upstream network was initially constructed using the PWMs from TRANSFAC® and the prediction algorithm MATCH™. The literature network downstream of LPS was inferred using the Pathway Studio knowledge database. These networks were merged and the merged network was contextualised using the booleanised genome-wide expression data. Finally, the ranking scheme with simple paths and essentiality metric resulted in a set of potential transcriptional regulators which were tested using siRNA mediated gene silencing experiments.
